Pathway figure: A, schematic flow diagram of functional genomic approach to identify chromosome 3p12 pathway genes
Paper: A Migration Signature and Plasma Biomarker Panel for Pancreatic Adenocarcinoma. Seetharaman Balasenthil, et al. Cancer Prev Res (Phila). ;4(1):137-149. PMC3635082, F1

Caption: A, schematic flow diagram of functional genomic approach to identify chromosome 3p12 pathway genes. Three expression platforms are denoted that were screened to identify candidates for validation in plasma as potential pancreatic cancer biomarkers. B, putative gene network derived from IPA software. Edges are displayed with labels that describe the nature of the relationship between the nodes. The lines between genes represent known interactions, with solid lines representing direct interactions and dashed lines representing indirect or hypothetical interactions. Color highlighting (red, upregulation; green, downregulation) indicates pathway-associated genes discovered by this study and nonhighlighted genes are those identified by IPA.
